PDCD1
Organism: Homo sapiens
Protein name: Programmed cell death protein 1

Receptors in cell-cell communication lists:
CD274 (Programmed cell death 1 ligand 1): listed by ConnectomeDB2025; most lists have ligand and receptor the other way round; PMID 37389416
CEACAM1 (Cell adhesion molecule CEACAM1): listed by Cellinker (via LIANA)
PDCD1LG2 (Programmed cell death 1 ligand 2): listed by ConnectomeDB2025; most lists have ligand and receptor the other way round; PMID 12893276